Pathway: L-arabinose degradation via L-ribulose
Organism: Salmonella dublin (strain CT_02021853)

Class: Carbohydrate degradation

Sub-pathway: D-xylulose 5-phosphate from L-arabinose (bacterial route)
Step 1 of 3: L-arabinose isomerase, gene araA (SeD_A0106), UniProt B5FI45, EC 5.3.1.4
  beta-L-arabinopyranose = L-ribulose [RHEA:14821]
  Cofactors: Mn(2+)
  Function: Catalyzes the conversion of L-arabinose to L-ribulose.
  Evidence for the pathway: by sequence model
Step 2 of 3: Ribulokinase, gene araB (SeD_A0107), UniProt B5FI46, EC 2.7.1.16
  D-ribulose + ATP = D-ribulose 5-phosphate + ADP + H(+) [RHEA:17601]
  L-ribulose + ATP = L-ribulose 5-phosphate + ADP + H(+) [RHEA:22072]
  Evidence for the pathway: by sequence model
